UQCC2: pathway-derived functional interactions
Reactome functional interaction network. Organism: Homo sapiens.

- UQCC2 is functionally linked, without direction, to [same complex, shared input] UQCC3.
- UQCC2 is functionally linked, without direction, to [same complex] MT-CYB, UQCC1, UQCC5, UQCC6.
- UQCC2 is functionally linked, without direction, to [shared input] UQCRB, UQCRQ.